Pathway: chorismate biosynthesis
Organism: Pyricularia oryzae (strain 70-15 / ATCC MYA-4617 / FGSC 8958) (Rice blast fungus) (Magnaporthe oryzae)

Class: Metabolic intermediate biosynthesis

Sub-pathway: chorismate from D-erythrose 4-phosphate and phosphoenolpyruvate
Step 2 of 7: Pentafunctional AROM polypeptide, gene MGG_01128, UniProt A4RD09, EC 4.2.3.4, 2.5.1.19, 2.7.1.71, 4.2.1.10, 1.1.1.25
  7-phospho-2-dehydro-3-deoxy-D-arabino-heptonate = 3-dehydroquinate + phosphate [RHEA:21968]
  3-dehydroquinate = 3-dehydroshikimate + H2O [RHEA:21096]
  shikimate + NADP(+) = 3-dehydroshikimate + NADPH + H(+) [RHEA:17737]
  shikimate + ATP = 3-phosphoshikimate + ADP + H(+) [RHEA:13121]
  3-phosphoshikimate + phosphoenolpyruvate = 5-O-(1-carboxyvinyl)-3-phosphoshikimate + phosphate [RHEA:21256]
  Cofactors: Zn(2+)
  Location: Cytoplasm
  Function: The AROM polypeptide catalyzes 5 consecutive enzymatic reactions in prechorismate polyaromatic amino acid biosynthesis.
  Evidence for the pathway: by sequence model
Step 3 of 7: Pentafunctional AROM polypeptide, gene MGG_01128, UniProt A4RD09, EC 4.2.3.4, 2.5.1.19, 2.7.1.71, 4.2.1.10, 1.1.1.25
  7-phospho-2-dehydro-3-deoxy-D-arabino-heptonate = 3-dehydroquinate + phosphate [RHEA:21968]
  3-dehydroquinate = 3-dehydroshikimate + H2O [RHEA:21096]
  shikimate + NADP(+) = 3-dehydroshikimate + NADPH + H(+) [RHEA:17737]
  shikimate + ATP = 3-phosphoshikimate + ADP + H(+) [RHEA:13121]
  3-phosphoshikimate + phosphoenolpyruvate = 5-O-(1-carboxyvinyl)-3-phosphoshikimate + phosphate [RHEA:21256]
  Cofactors: Zn(2+)
  Location: Cytoplasm
  Function: The AROM polypeptide catalyzes 5 consecutive enzymatic reactions in prechorismate polyaromatic amino acid biosynthesis.
  Evidence for the pathway: by sequence model
Step 4 of 7: Pentafunctional AROM polypeptide, gene MGG_01128, UniProt A4RD09, EC 4.2.3.4, 2.5.1.19, 2.7.1.71, 4.2.1.10, 1.1.1.25
  7-phospho-2-dehydro-3-deoxy-D-arabino-heptonate = 3-dehydroquinate + phosphate [RHEA:21968]
  3-dehydroquinate = 3-dehydroshikimate + H2O [RHEA:21096]
  shikimate + NADP(+) = 3-dehydroshikimate + NADPH + H(+) [RHEA:17737]
  shikimate + ATP = 3-phosphoshikimate + ADP + H(+) [RHEA:13121]
  3-phosphoshikimate + phosphoenolpyruvate = 5-O-(1-carboxyvinyl)-3-phosphoshikimate + phosphate [RHEA:21256]
  Cofactors: Zn(2+)
  Location: Cytoplasm
  Evidence for the pathway: by sequence model
Step 5 of 7: Pentafunctional AROM polypeptide, gene MGG_01128, UniProt A4RD09, EC 4.2.3.4, 2.5.1.19, 2.7.1.71, 4.2.1.10, 1.1.1.25
  7-phospho-2-dehydro-3-deoxy-D-arabino-heptonate = 3-dehydroquinate + phosphate [RHEA:21968]
  3-dehydroquinate = 3-dehydroshikimate + H2O [RHEA:21096]
  shikimate + NADP(+) = 3-dehydroshikimate + NADPH + H(+) [RHEA:17737]
  shikimate + ATP = 3-phosphoshikimate + ADP + H(+) [RHEA:13121]
  3-phosphoshikimate + phosphoenolpyruvate = 5-O-(1-carboxyvinyl)-3-phosphoshikimate + phosphate [RHEA:21256]
  Cofactors: Zn(2+)
  Location: Cytoplasm
  Function: The AROM polypeptide catalyzes 5 consecutive enzymatic reactions in prechorismate polyaromatic amino acid biosynthesis.
  Evidence for the pathway: by sequence model
Step 6 of 7: Pentafunctional AROM polypeptide, gene MGG_01128, UniProt A4RD09, EC 4.2.3.4, 2.5.1.19, 2.7.1.71, 4.2.1.10, 1.1.1.25
  7-phospho-2-dehydro-3-deoxy-D-arabino-heptonate = 3-dehydroquinate + phosphate [RHEA:21968]
  3-dehydroquinate = 3-dehydroshikimate + H2O [RHEA:21096]
  shikimate + NADP(+) = 3-dehydroshikimate + NADPH + H(+) [RHEA:17737]
  shikimate + ATP = 3-phosphoshikimate + ADP + H(+) [RHEA:13121]
  3-phosphoshikimate + phosphoenolpyruvate = 5-O-(1-carboxyvinyl)-3-phosphoshikimate + phosphate [RHEA:21256]
  Cofactors: Zn(2+)
  Location: Cytoplasm
  Evidence for the pathway: by sequence model
